EC 7.2.1.1: NADH:ubiquinone reductase (Na+-transporting) (BRENDA) (part 1 of 7)
BRENDA pathways: oxidative phosphorylation
MetaCyc pathways: Fe(II) oxidation; NAD(P)/NADPH interconversion; NADH to cytochrome bd oxidase electron transfer I; NADH to cytochrome bd oxidase electron transfer II; NADH to cytochrome bo oxidase electron transfer I; NADH to cytochrome bo oxidase electron transfer II; NADH to dimethyl sulfoxide electron transfer; NADH to fumarate electron transfer; NADH to hydrogen peroxide electron transfer; NADH to trimethylamine N-oxide electron transfer; aerobic respiration I (cytochrome c); aerobic respiration II (cytochrome c) (yeast); aerobic respiration III (alternative oxidase pathway); menaquinol-4 biosynthesis II; mitochondrial NADPH production (yeast); nitrate reduction VIII (dissimilatory); nitrate reduction VIIIb (dissimilatory)
KEGG pathways: Biosynthesis of secondary metabolites; Ubiquinone and other terpenoid-quinone biosynthesis

Protein:
- Vibrio alginolyticus, Escherichia coli, Klebsiella pneumoniae, Vibrio harveyi, Vibrio cholerae serotype O1, Arabidopsis thaliana, Bos taurus, Caenorhabditis elegans, Chlamydomonas reinhardtii, Drosophila melanogaster, Homo sapiens, Mus musculus, Neurospora crassa, Oryza sativa, Paracoccus denitrificans, Rhodomonas salina, Thermus thermophilus, Yarrowia lipolytica, Haemophilus influenzae, Neisseria gonorrhoeae, Neisseria meningitidis, Porphyromonas gingivalis, Pseudomonas aeruginosa, Salinivibrio costicola, Shewanella putrefaciens, Yersinia pestis, Azotobacter vinelandii, Azotobacter vinelandii GG4, Vibrio alginolyticus NCIMB 11038, Haemophilus influenzae Rd, ATCC 51907, Klebsiella pneumoniae 204, Vibrio harveyi R3, Vibrio cholerae O1, Vibrio cholerae O1 ATCC 39541 [Pfenninger-Li 1996, Steuber 2001, Bogachev 2001, Barquera 2002, Tokuda 1984, Bogachev 2002, Barquera 2003, Tao 2006, Brandt 2006, Bogachev 2006, Bogachev 2005a, Vgenopoulou 2006, Barquera 2006, Bogachev 2009a, Bogachev 2009b, Fadeeva 2008b, Juarez 2008, Juarez 2009b, Tao 2008b, Nunez 2009, Casutt 2010a, Bogachev 2005b, Verkhovsky 2010, Beattie 1994, Hayashi 1996]
- further papers [Nakayama 2000, Hayashi 2001, Bogachev 2009c, Juarez 2010, Juarez 2011, Casutt 2011, Nedielkov 2013, Belevich 2016, Bertsova 2013, Minato 2014]
- subunit NqrC; Vibrio harveyi, Vibrio harveyi CAIM 1792 [Borshchevskiy 2015]
- subunit NqrF; Vibrio harveyi [Fadeeva 2011]
- nqrA (A5F5X1) (and A5F5X0 and A5F5Y7 and A5F5Y6 and A5F5Y3 and A5F5Y4 A5F5X1: subunit NqrA, A5F5X0: subunit NqrB, A5F5Y7: subunit NqrC, A5F5Y6: subunit NqrD; A5F5Y3: subunit NqrE, A5F5Y4: subunit NqrF. The enzyme consists of six subunits encoded by the NQR operon.); Vibrio cholerae serotype O1, Vibrio cholerae serotype O1 ATCC 39541 [Neehaul 2013]
- nqrA (A5F5X1), nqrB (A5F5X0), nqrC (A5F5Y7), nqrD (A5F5Y6), apbE (A5F5Y3), nqrF (A5F5Y4) (A5F5X1: subunit NqrA, A5F5X0: subunit NqrB, A5F5Y7: subunit NqrC, A5F5Y6: subunit NqrD; A5F5Y3: subunit NqrE, A5F5Y4: subunit NqrF. The enzyme consists of six subunits encoded by the NQR operon.); Vibrio cholerae serotype O1, Vibrio cholerae serotype O1 ATCC 39541 [Barquera 2001, Lin 2007, Casutt 2010b, Juarez 2012, Shea 2013, Vohl 2014, Strickland 2014]
- nqrA (Q56586), nqrB (Q56587), nqrC (Q56582), nqrD (Q57095), nqrE (Q56589), nqrF (Q56584) (Q56586: subunit Nqr1 (NqrA), Q56587: subunit Nqr2 (NqrB), Q56582: subunit Nqr3 (NqrC), Q57095: subunit Nqr4 (NqrD), Q56589: subunit Nqr5 (NqrE), and Q56584: subunit Nqr6 (NqrF). The enzyme consists of six subunits encoded by the NQR operon.); Vibrio alginolyticus [Nakayama 1998]
- nqrA (Q9KPS1), nqrB (Q9KPS2), nqrC (P0C6E0), nqrD (Q9X4Q6), nqrE (Q9X4Q7), nqrF (Q9X4Q8) (Q9KPS1: subunit NqrA, Q9KPS2: subunit NqrB, P0C6E0: subunit NqrC, Q9X4Q6: subunit NqrD, Q9X4Q7: subunit NqrE, Q9X4Q8: subunit NqrF. The enzyme consists of six subunits encoded by the NQR operon.); Vibrio cholerae serotype O1, Vibrio cholerae serotype O1 ATCC 39315 [Barquera 2004, Türk 2004, Lin 2005, Fadeeva 2008a, Juarez 2009a, Tao 2008a, Steuber 2015, Toulouse 2017, Muras 2016, Ito 2017]
- nqrB (A5F5X0) (A5F5X1: subunit NqrA, A5F5X0: subunit NqrB, A5F5Y7: subunit NqrC, A5F5Y6: subunit NqrD; A5F5Y3: subunit NqrE, A5F5Y4: subunit NqrF. The enzyme consists of six subunits encoded by the NQR operon.); Vibrio cholerae serotype O1, Vibrio cholerae serotype O1 ATCC 39541 [Casutt 2012]

Natural substrates and products:
- Na+-NQR does not oxidize NADPH; Haemophilus influenzae, Vibrio harveyi, Pseudomonas aeruginosa, Neisseria gonorrhoeae, Neisseria meningitidis, Klebsiella pneumoniae, Azotobacter vinelandii, Yersinia pestis, Porphyromonas gingivalis, Vibrio cholerae serotype O1, Vibrio alginolyticus [Verkhovsky 2010]
- construction of a NADH-dehydrogenase NDH-2-deficient strain. Sub-bacterial particles isolated from these strains oxidize NADH entirely via the corresponding Na+-NQR, which makes them a useful tool to study the catalytic properties of these enzymes; Vibrio harveyi [Fadeeva 2008b]
- construction of a double NDH-2/NDH-1-deficient strain. Sub-bacterial particles isolated from these strains oxidize NADH entirely via the corresponding Na+-NQR, which makes them a useful tool to study the catalytic properties of these enzymes; Klebsiella pneumoniae [Fadeeva 2008b]
- in addition to the quinone reductase reaction the isolated enzyme can also catalyze so-called NADH dehydrogenase reaction during interaction with soluble quinines. This activity includes a single-electron reduction of soluble quinones (menadione, Q0, Q1, etc.) or some other electron acceptors (hexammineruthenium(III), ferricyanide, etc.). Similarly to the transdehydrogenase activity, the NADH dehydrogenase activity does not depend on concentration of sodium ions, is inhibited by heavy metal ions, and is insensitive to 2-heptyl-4-hydroxyquinoline N-oxide and korormicin; Porphyromonas gingivalis [Bogachev 2005b]
- in addition to the quinone reductase reaction the isolated enzyme can also catalyze so-called NADH dehydrogenase reaction during interaction with soluble quinones. This activity includes a single-electron reduction of soluble quinones (menadione, Q0, Q1, etc.) or some other electron acceptors (hexammineruthenium(III), ferricyanide, etc.). Similarly to the transdehydrogenase activity, the NADH dehydrogenase activity does not depend on concentration of sodium ions, is inhibited by heavy metal ions, and insensitive to 2-heptyl-4-hydroxyquinoline N-oxide and korormicin; Vibrio harveyi, Vibrio alginolyticus [Bogachev 2005b]
- in addition to the quinone reductase reaction the isolated enzyme can also catalyze so-called NADH dehydrogenase reaction during interaction with soluble quinones. This activity includes a single-electron reduction of soluble quinones (menadione, Q0, Q1, etc.) or some other electron acceptors (hexammineruthenium(III), ferricyanide, etc.). Similarly to the transdehydrogenase activity, the NADH dehydrogenase activity does not depend on concentration of sodium ions, is inhibited by heavy metal ions, and is insensitive to 2-heptyl-4-hydroxyquinoline N-oxide and korormicin; Haemophilus influenzae, Pseudomonas aeruginosa, Neisseria gonorrhoeae, Neisseria meningitidis, Klebsiella pneumoniae, Yersinia pestis, Vibrio cholerae serotype O1, Shewanella putrefaciens [Bogachev 2005b]
- in addition to the quinone reductase reaction, the isolated enzyme can also catalyze the so-called NADH-dehydrogenase reaction during interaction with soluble quinones. This activity includes a single-electron reduction of soluble quinones (menadione, Q0, Q1, etc.) or some other electron acceptors (hexaammineruthenium (III), ferricyanide, etc.); Haemophilus influenzae, Vibrio harveyi, Pseudomonas aeruginosa, Neisseria gonorrhoeae, Neisseria meningitidis, Klebsiella pneumoniae, Azotobacter vinelandii, Yersinia pestis, Porphyromonas gingivalis, Vibrio cholerae serotype O1, Vibrio alginolyticus [Verkhovsky 2010]
- the enzyme is the entry point for electrons into the respiratory chain; Vibrio cholerae serotype O1 [Barquera 2003]
- deamino-NADH + H+ + ubiquinone + 2 Na+/in -> deamino-NAD+ + ubiquinol + 2 Na+/out; Haemophilus influenzae, Vibrio harveyi, Pseudomonas aeruginosa, Neisseria gonorrhoeae, Neisseria meningitidis, Klebsiella pneumoniae, Azotobacter vinelandii, Yersinia pestis, Porphyromonas gingivalis, Vibrio cholerae serotype O1, Vibrio alginolyticus [Verkhovsky 2010]
- deamino-NADH + H+ + ubiquinone + n Na+/in -> deamino-NAD+ + ubiquinol + n Na+/out; Vibrio alginolyticus, Vibrio alginolyticus NCIMB 11038 [Beattie 1994]
- NADH + H+ + ubiquinone + 2 Na+/in -> NAD+ + ubiquinol + 2 Na+/out; Haemophilus influenzae, Vibrio harveyi, Pseudomonas aeruginosa, Neisseria gonorrhoeae, Neisseria meningitidis, Klebsiella pneumoniae, Yersinia pestis, Porphyromonas gingivalis, Vibrio cholerae serotype O1, Vibrio alginolyticus, Shewanella putrefaciens, Azotobacter vinelandii [Bogachev 2005b, Verkhovsky 2010]
- NADH + H+ + ubiquinone + n Na+/in -> NAD+ + ubiquinol + n Na+/out; Vibrio cholerae serotype O1, Vibrio alginolyticus, Vibrio alginolyticus NCIMB 11038, Vibrio cholerae serotype O1 ATCC 39541 [Casutt 2010a, Beattie 1994, Nakayama 2000, Hayashi 2001, Barquera 2001, Juarez 2010, Casutt 2010b, Juarez 2011, Casutt 2011, Juarez 2012, Nedielkov 2013, Shea 2013]
- NADH + H+ + ubiquinone + n Na+/in -> NAD+ + ubiquinol + n Na+/out (Na+-NQR reduction is not limited by the rate of NADH binding); Vibrio harveyi [Bogachev 2009c]
- NADH + H+ + ubiquinone + n Na+/in -> NAD+ + ubiquinol + n Na+/out (the redox reaction is coupled with a vectorial transfer of two sodium ions across the membrane, i.e. the ratio Na+/ for Na+-NQR is 1); Vibrio harveyi [Fadeeva 2011]
- NADH + H+ + ubiquinone + n Na+/in <=> NAD+ + ubiquinol + n Na+/out; Vibrio harveyi, Klebsiella pneumoniae, Vibrio harveyi R3, Klebsiella pneumoniae 204 [Bertsova 2013]
- NADH + H+ + ubiquinone + Na+/in -> NAD+ + ubiquinol + Na+/out; Vibrio cholerae serotype O1, Vibrio cholerae serotype O1 ATCC 39541 [Lin 2007]
- NADH + H+ + ubiquinone -> NAD+ + ubiquinol (Vibrio cholerae and many other marine and pathogenic bacteria possess a unique respiratory complex, the Na+-pumping NADH:quinone oxidoreductase, which pumps Na+ across the cell membrane using the energy released by the redox reaction between NADH and ubiquinone); Vibrio cholerae serotype O1, Vibrio cholerae serotype O1 ATCC 39315 [Juarez 2009a]
- NADH + H+ + ubiquinone -> NAD+ + ubiquinol (the Na+-pumping NADH:ubiquinone oxidoreductase is a molecular energy transducer present in the membrane of many marine and pathogenic bacteria. The enzyme accepts electrons from NADH and donates them to ubiquinone. This redox reaction releases a significant amount of energy, which is used to pump Na+ across the cell membrane, creating a Na+ gradient as well as an electrical potential. Electrons flow from NADH to quinone through the FAD in subunit F, the 2Fe-2S center, the FMN in subunit C, the FMN in subunit B, and finally riboflavin. The reduction of the FMN(C) to its anionic flavosemiquinone state is the first Na+-dependent process, suggesting that reduction of this site is linked to Na+ uptake. During the reduction reaction, two FMNs are transformed to their anionic flavosemiquinone in a single kinetic step. Subsequently, FMN(C) is converted to the flavohydroquinone, accounting for the single anionic flavosemiquinone radical in the fully reduced enzyme); Vibrio cholerae serotype O1 [Juarez 2009b]
- NADH + H+ + ubiquinone -> NAD+ + ubiquinol (the lack of Na+-NQR activity causes the absence of a transmembrane Na+ gradient and an increase in alginate production); Azotobacter vinelandii, Azotobacter vinelandii GG4 [Nunez 2009]
- NADH + H+ + ubiquinone-1 + n Na+/in -> NAD+ + ubiquinol-1 + n Na+/out; Vibrio cholerae serotype O1, Vibrio cholerae serotype O1 ATCC 39315 [Barquera 2004]
- NADH + H+ + ubiquinone-1 -> NAD+ + ubiquinol-1 (the enzyme catalyzes NADH-driven Na+ transport); Vibrio cholerae serotype O1, Vibrio cholerae serotype O1 ATCC 39315 [Tao 2008a]
- NADH + ubiquinone -> ? (Na+-translocation); Escherichia coli, Klebsiella pneumoniae, Vibrio alginolyticus, Vibrio harveyi, Vibrio cholerae serotype O1 [Steuber 2001, Bogachev 2001, Barquera 2002]
- NADH + ubiquinone -> ? (the Na+ pump is coupled to the respiratory chain at the step of NADH:quinone oxidoreductase); Vibrio alginolyticus [Tokuda 1984]
- NADH + ubiquinone -> ? (the enzyme couples the exergonic oxidation of NADH with ubiquinone to the transport of Na+ ions from the inside of a bacterial cell to the periplasmic space); Vibrio alginolyticus [Steuber 2001]
- NADH + ubiquinone -> ? (the enzyme functions as a primary Na+ pump); Vibrio alginolyticus [Pfenninger-Li 1996]
- NADH + ubiquinone-1 -> NAD+ + ubiquinol-1; Drosophila melanogaster, Paracoccus denitrificans, Chlamydomonas reinhardtii, Mus musculus, Thermus thermophilus, Escherichia coli, Homo sapiens, Bos taurus, Neurospora crassa, Arabidopsis thaliana, Yarrowia lipolytica, Caenorhabditis elegans, Klebsiella pneumoniae, Oryza sativa [Brandt 2006]
- NADH + ubiquinone-10 -> NAD+ + ubiquinol-10; Drosophila melanogaster, Paracoccus denitrificans, Chlamydomonas reinhardtii, Mus musculus, Thermus thermophilus, Escherichia coli, Homo sapiens, Bos taurus, Neurospora crassa, Arabidopsis thaliana, Yarrowia lipolytica, Caenorhabditis elegans, Klebsiella pneumoniae, Oryza sativa [Brandt 2006]
- NADH + ubiquinone-9 -> NAD+ + ubiquinol-9; Drosophila melanogaster, Paracoccus denitrificans, Chlamydomonas reinhardtii, Mus musculus, Thermus thermophilus, Escherichia coli, Homo sapiens, Bos taurus, Neurospora crassa, Arabidopsis thaliana, Yarrowia lipolytica, Caenorhabditis elegans, Klebsiella pneumoniae, Oryza sativa [Brandt 2006]
- thio-NADH + H+ + ubiquinone + 2 Na+/in -> thio-NAD+ + ubiquinol + 2 Na+/out; Haemophilus influenzae, Vibrio harveyi, Pseudomonas aeruginosa, Neisseria gonorrhoeae, Neisseria meningitidis, Klebsiella pneumoniae, Azotobacter vinelandii, Yersinia pestis, Porphyromonas gingivalis, Vibrio cholerae serotype O1, Vibrio alginolyticus [Verkhovsky 2010]

Substrates and products:
- 2,5-dibromo-3-methyl-6-isopropyl-4-benzoquinone both acts as an inhibitor and as an alternative substrate of the Na+-NQR of Vibrio cholerae by a specific interaction with the NqrA subunit of the complex; Vibrio cholerae serotype O1 [Nedielkov 2013]
- Na+-NQR enables pumping of Li+, as well as Na+ across the membrane, but the enzyme is not able to translocate other monovalent cations, such as potassium or rubidium; Vibrio cholerae serotype O1 [Juarez 2011]
- Na+-translocating NADH:quinone oxidoreductases activity; Vibrio harveyi [Bogachev 2009a]
- Na+-translocating NADH:quinone oxidoreductases activity, the enzyme also shows NADH-oxidase activity; Azotobacter vinelandii [Fadeeva 2008b]
- binding activity of subunit NqrA with different quinones, i.e. quinone, ubiquinone-1, ubiquinone-2, ubiquinone-8, 3-azido-2-methoxy-5-methyl-6-geranyl-1,4-benzoquinone, 2-azido-3-methoxy-5-methyl-6-geranyl-1,4-benzoquinone, 3-azido-2-methoxy-5-methyl-6-geranyl-1,4-benzoquinone-biotin, biotinylated 3-azido-2-methoxy-5-methyl-6-geranyl-1,4-benzoquinone, overview; Vibrio cholerae serotype O1 [Casutt 2011]
- in addition to the native quinone reductase reaction, the enzyme can also catalyze a socalled NADH dehydrogenase reaction that includes a singleelectron reduction of soluble quinones or some other electron acceptors (hexaammineruthenium(III), ferricyanide, etc.). This artificial activity does not depend on the concentration of sodium ions and is not coupled with energy conservation. Only the FAD binding domain of the NqrF subunit seems to be required for this activity; Vibrio harveyi [Fadeeva 2011]
- proposed mechanism. Redox-induced conformational changes critically couple electron transfer to Na+ translocation from the cytoplasm to the periplasm through a channel in subunit NqrB; Vibrio cholerae serotype O1, Vibrio cholerae serotype O1 ATCC 39315 [Steuber 2015]
- real-time kinetic analyses of the six consecutive reaction steps of Na+-NQR reduction by NADH. The Cys4[Fe] center is alternatively exposed to either side of the membrane, allowing the [2Fe-2S] cluster of subunit NqrF and the FMN residue of subunit NqrC to alternatively approach the Cys4[Fe] center from different sides of the membrane; Vibrio harveyi [Belevich 2016]
- the NADH oxidation is coupled to the pumping of Na+ across the membrane; Vibrio cholerae serotype O1 [Barquera 2002]
- the coupling efficiency of NQR is influenced by the nature of the transported cation, and by the concentration of protons. Partial uncoupling of the NQR observed with Li+, or with Na+ at pH 7.5-8.0, may be caused by the backflow of the coupling cation through the channel in subunit NqrB; Vibrio cholerae serotype O1, Vibrio cholerae serotype O1 ATCC 39315 [Toulouse 2017]
- the enzyme also shows NADH-oxidase activity; Vibrio harveyi, Klebsiella pneumoniae [Fadeeva 2008b]
- the site of ubiquinone reduction is conformationally coupled to the NqrB subunit, which also hosts the final cofactor in the electron transport chain, riboflavin; Vibrio cholerae serotype O1, Vibrio cholerae serotype O1 ATCC 39541 [Strickland 2014]
- the ubiquinone ring binds to the NqrA subunit in the regions Leu-32-Met-39 and Phe-131-Lys-138, encompassing the rear wall of a predicted ubiquinone-binding cavity. The binding sites for ubiquinone and aurachin-type inhibitors are in close proximity but do not overlap one another; Vibrio cholerae serotype O1, Vibrio cholerae serotype O1 ATCC 39315 [Ito 2017]
- 2 ferricyanide + NADH + n Na+/in -> 2 ferrocyanide + NAD+ + H+ + n Na+/out; Vibrio cholerae serotype O1, Vibrio cholerae serotype O1 ATCC 39315 [Barquera 2004]
- NADH + 2-methylnaphthoquinone -> NAD+ + 2-methylnaphthalene-1,4-diol; Vibrio alginolyticus [Pfenninger-Li 1996]
- NADH + H+ + ubiquinone + n Li+/in -> NAD+ + ubiquinol + n Li+/out; Vibrio cholerae serotype O1 [Juarez 2011]
- NADH + H+ + ubiquinone + n Na+/in -> NAD+ + ubiquinol + n Na+/out; Vibrio harveyi [Fadeeva 2011]
- NADH + H+ + ubiquinone + n Na+/in -> NAD+ + ubiquinol + n Na+/out (NqrB-G140 and -G141 are critical for the binding and reaction of Na+-NQR with its electron acceptor, ubiquinone); Vibrio cholerae serotype O1, Vibrio cholerae serotype O1 ATCC 39541 [Juarez 2012]
- NADH + H+ + ubiquinone + n Na+/in -> NAD+ + ubiquinol + n Na+/out (the electrons move through the different redox centers in the enzyme in a linear pathway. During the first step of electron transfer, the non-covalently bound FAD accepts two electrons from NADH. Subsequently, the electrons are transferred stepwise by passing to the 2Fe-2S center, the two FMN molecules covalently attached to NqrC and NqrB (in this order), riboflavin, and finally to ubiquinone-8. The one-electron reduction of FMN in NqrC is the step involved in sodium uptake, and the reduction of riboflavin is involved in sodium translocation); Vibrio cholerae serotype O1, Vibrio cholerae serotype O1 ATCC 39541 [Shea 2013]
- NADH + H+ + ubiquinone + n Na+/in -> NAD+ + ubiquinol + n Na+/out (the large, peripheral NqrA subunit of the Na+-NQR binds one molecule of ubiquinone-8 with high affinity, which is determined by the methoxy groups at the C-2 and C-3 positions of the quinone headgroup. Ubiquinone-8 bound to NqrA occupies a functional site. Analysis of dynamic interaction of NqrA with quinones by surface plasmon resonance and saturation transfer difference NMR. Electron transfer in Na+-NQR is initiated by NADH oxidation on subunit NqrF and leads to quinol formation on subunit NqrA); Vibrio cholerae serotype O1 [Casutt 2011]
- NADH + H+ + ubiquinone -> NAD+ + ubiquinol (electrons flow from NADH to quinone through the FAD in subunit F, the 2Fe-2S center, the FMN in subunit C, the FMN in subunit B, and finally riboflavin. The reduction of the FMN(C) to its anionic flavosemiquinone state is the first Na+-dependent process, suggesting that reduction of this site is linked to Na+ uptake. During the reduction reaction, two FMNs are transformed to their anionic flavosemiquinone in a single kinetic step. Subsequently, FMN(C) is converted to the flavohydroquinone, accounting for the single anionic flavosemiquinone radical in the fully reduced enzyme); Vibrio cholerae serotype O1 [Juarez 2009b]
- NADH + H+ + ubiquinone 1 -> NAD+ + ubiquinol 1; Vibrio cholerae serotype O1, Vibrio cholerae serotype O1 ATCC 39315 [Juarez 2009a]
- NADH + H+ + ubiquinone <=> NAD+ + ubiquinol (the results on the reverse reaction, in which the oxidized enzyme takes electrons from quinol, confirm that riboflavin, the center that gives rise to the neutral flavosemiquinone, is located downstream of both FMNB and FMNC in the forward pathway. Riboflavin is likely to be the site from which electrons are donated to quinone during enzyme turnover); Vibrio cholerae serotype O1 [Juarez 2009b]
- NADH + H+ + ubiquinone-1 + n Li+/in -> NAD+ + ubiquinol-1 + n Li+/out; Vibrio cholerae serotype O1, Vibrio cholerae serotype O1 ATCC 39541 [Shea 2013]
- NADH + H+ + ubiquinone-1 + n Na+/in -> NAD+ + ubiquinol-1 + n Na+/out; Haemophilus influenzae, Haemophilus influenzae Rd, ATCC 51907, Vibrio alginolyticus, Vibrio cholerae serotype O1, Vibrio cholerae serotype O1 ATCC 39541 [Hayashi 1996, Nakayama 1998, Juarez 2012, Shea 2013]
- NADH + H+ + ubiquinone-1 + n Na+/in -> NAD+ + ubiquinol-1 + n Na+/out (subunit NqrA of the Na+-NQR harbours a Q binding site, and the catalytic site of quinone reduction is located on NqrA); Vibrio cholerae serotype O1 [Nedielkov 2013]
- NADH + H+ + ubiquinone-1 + n Na+/in -> NAD+ + ubiquinol-1 + n Na+/out (ubiquinone-1 acts as substrate for the oxidation of NADH by the holo-Na+-NQR coupled to Na+ translocation. Ubiquinoone-1 also accepts electrons in a non-physiological reaction catalyzed by isolated NqrF or subcomplexes containing the NqrF subunit. Both the coupled and the non-physiological modes of NADH oxidation with Q1 require FAD as cofactor); Vibrio cholerae serotype O1, Vibrio cholerae serotype O1 ATCC 39541 [Casutt 2010b]
- NADH + H+ + ubiquinone-1 -> NAD+ + ubiquinol-1; Vibrio cholerae serotype O1, Vibrio cholerae serotype O1 ATCC 39315 [Juarez 2009a, Tao 2008a]
- NADH + H+ + ubiquinone-1 -> NAD+ + ubiquinol-1 (the NqrF subunit catalyzes the initial oxidation of NADH); Vibrio cholerae serotype O1 [Tao 2008b]
- NADH + H+ + ubiquinone-8 + n Na+/in -> NAD+ + ubiquinol-8 + n Na+/out; Vibrio cholerae serotype O1, Vibrio cholerae serotype O1 ATCC 39541 [Casutt 2010b]
- NADH + menaquinone -> NAD+ + reduced menaquinone; Drosophila melanogaster, Paracoccus denitrificans, Chlamydomonas reinhardtii, Mus musculus, Thermus thermophilus, Escherichia coli, Homo sapiens, Bos taurus, Neurospora crassa, Arabidopsis thaliana, Yarrowia lipolytica, Caenorhabditis elegans, Klebsiella pneumoniae, Oryza sativa, Rhodomonas salina [Brandt 2006]
- NADH + N',N'-dicyclohexylcarbodiimide -> NAD+ + ?; Klebsiella pneumoniae [Vgenopoulou 2006]
- NADH + ubiquinone + Na+/in -> NAD+ + ubiquinol + Na+/out; Haemophilus influenzae, Vibrio harveyi, Pseudomonas aeruginosa, Neisseria gonorrhoeae, Neisseria meningitidis, Klebsiella pneumoniae, Yersinia pestis, Salinivibrio costicola, Porphyromonas gingivalis, Vibrio alginolyticus, Shewanella putrefaciens [Bogachev 2005a]
- NADH + ubiquinone -> NAD+ + ubiquinol; Vibrio alginolyticus, Vibrio cholerae serotype O1 [Pfenninger-Li 1996, Tokuda 1984, Tao 2006]

References:
[Pfenninger-Li 1996] Pfenninger-Li, X.D.; Albracht, S.P.J.; van Belzen, R.; Dimroth, P. NADH:ubiquinone oxidoreductase of Vibrio alginolyticus: Purification, properties, and reconstitution of the Na+ pump (1996), Biochemistry, 35, 6233-6242.
[Steuber 2001] Steuber, J. Na+ translocation by bacterial NADH:quinone oxidoreductases: an extension to the complex-I family of primary redox pumps (2001), Biochim. Biophys. Acta, 1505, 45-56.
[Bogachev 2001] Bogachev, A.V.; Bertsova, Y.V.; Barquera, B.; Verkhovsky, M.I. Sodium-dependent steps in the redox reaction of the Na+ motive NADH:quinone oxidoreductase from Vibrio harveyi (2001), Biochemistry, 40, 7318-7323.
[Barquera 2002] Barquera, B.; Hellwig, P.; Zhou, W.; Morgan, J.E.; Häse, C.C.; Gosink, K.K.; Nilges, M.; Bruesehoff, P.J.; Roth, A.; Lancaster, C.R.D.; Gennis, R.B. Purification and characterization of the recombinant Na+-translocating NADH:quinone oxidoreductase from Vibrio cholera (2002), Biochemistry, 41, 3781-3789.
[Tokuda 1984] Tokuda, H.; Unemoto, T. Na+ is translocated at NADH:quinone oxidoreductase segment in the respiratory chain of Vibrio alginolyticus (1984), J. Biol. Chem., 259, 7785-7790.
[Barquera 2004] Barquera, B.; Nilges, M.J.; Morgan, J.E.; Ramirez-Silva, L.; Zhou, W.; Gennis, R.B. Mutagenesis study of the 2Fe-2S center and the FAD binding site of the Na(+)-translocating NADH:ubiquinone oxidoreductase from Vibrio cholerae (2004), Biochemistry, 43, 12322-12330.
[Bogachev 2002] Bogachev, A.V.; Bertsova, Y.V.; Ruuge, E.K.; Wikstrom, M.; Verkhovsky, M.I. Kinetics of the spectral changes during reduction of the Na+-motive NADH:quinone oxidoreductase from Vibrio harveyi (2002), Biochim. Biophys. Acta, 1556, 113-120.
[Barquera 2003] Barquera, B.; Morgan, J.E.; Lukoyanov, D.; Scholes, C.P.; Gennis, R.B.; Nilges, M.J. X- and W-band EPR and Q-band ENDOR studies of the flavin radical in the Na+ -translocating NADH:quinone oxidoreductase from Vibrio cholerae (2003), J. Am. Chem. Soc., 125, 265-275.
[Türk 2004] Türk, K.; Puhar, A.; Neese, F.; Bill, E.; Fritz, G.; Steuber, J. NADH oxidation by the Na+-translocating NADH:quinone oxidoreductase from Vibrio cholerae: functional role of the NqrF subunit (2004), J. Biol. Chem., 279, 21349-21355.
[Tao 2006] Tao, M.; Tuerk, K.; Diez, J.; Gruetter, M.G.; Fritz, G.; Steuber, J. Crystallization of the NADH-oxidizing domain of the Na+-translocating NADH:ubiquinone oxidoreductase from Vibrio cholerae (2006), Acta Crystallogr. Sect. F, F62, 110-112.
[Brandt 2006] Brandt, U. Energy converting NADH:quinone oxidoreductase (complex I) (2006), Annu. Rev. Biochem., 75, 69-92.
[Bogachev 2006] Bogachev, A.V.; Bertsova, Y.V.; Bloch, D.A.; Verkhovsky, M.I. Thermodynamic properties of the redox centers of Na(+)-translocating NADH:quinone oxidoreductase (2006), Biochemistry, 45, 3421-3428.
[Bogachev 2005a] Bogachev, A.V.; Verkhovsky, M.I. Na(+)-translocating NADH:quinone oxidoreductase: progress achieved and prospects of investigations (2005), Biochemistry (Moscow), 70, 143-149.
[Vgenopoulou 2006] Vgenopoulou, I.; Gemperli, A.C.; Steuber, J. Specific modification of a Na+ binding site in NADH:quinone oxidoreductase from Klebsiella pneumoniae with dicyclohexylcarbodiimide (2006), J. Bacteriol., 188, 3264-3272.
[Lin 2005] Lin, P.C.; Puhar, A.; Tuerk, K.; Piligkos, S.; Bill, E.; Neese, F.; Steuber, J. A vertebrate-type ferredoxin domain in the Na+-translocating NADH dehydrogenase from Vibrio cholerae (2005), J. Biol. Chem., 280, 22560-22563.
[Barquera 2006] Barquera, B.; Ramirez-Silva, L.; Morgan, J.E.; Nilges, M.J. A new flavin radical signal in the Na(+)-pumping NADH:quinone oxidoreductase from Vibrio cholerae. An EPR/electron nuclear double resonance investigation of the role of the covalently bound flavins in subunits B and C (2006), J. Biol. Chem., 281, 36482-36491.
[Fadeeva 2008a] Fadeeva, M.S.; Bertsova, Y.V.; Verkhovsky, M.I.; Bogachev, A.V. Site-directed mutagenesis of conserved cysteine residues in NqrD and NqrE subunits of Na+-translocating NADH:quinone oxidoreductase (2008), Biochemistry (Moscow), 73, 123-129.
[Bogachev 2009a] Bogachev, A.V.; Kulik, L.V.; Bloch, D.A.; Bertsova, Y.V.; Fadeeva, M.S.; Verkhovsky, M.I. Redox properties of the prosthetic groups of Na(+)-translocating nadh:quinone oxidoreductase. 1. Electron paramagnetic resonance study of the enzyme (2009), Biochemistry, 48, 6291-6298.
[Bogachev 2009b] Bogachev, A.V.; Bloch, D.A.; Bertsova, Y.V.; Verkhovsky, M.I. Redox properties of the prosthetic groups of Na(+)-translocating NADH:quinone oxidoreductase. 2. Study of the enzyme by optical spectroscopy (2009), Biochemistry, 48, 6299-6304.
[Juarez 2009a] Juarez, O.; Athearn, K.; Gillespie, P.; Barquera, B. Acid residues in the transmembrane helices of the Na+-pumping NADH:quinone oxidoreductase from vibrio cholerae involved in sodium translocation (2009), Biochemistry, 48, 9516-9524.
[Tao 2008a] Tao, M.; Casutt, M.S.; Fritz, G.; Steuber, J. Oxidant-induced formation of a neutral flavosemiquinone in the Na+-translocating NADH:quinone oxidoreductase (Na+-NQR) from Vibrio cholerae (2008), Biochim. Biophys. Acta, 1777, 696-702.
[Fadeeva 2008b] Fadeeva, M.S.; Nunez, C.; Bertsova, Y.V.; Espin, G.; Bogachev, A.V. Catalytic properties of Na+-translocating NADH:quinone oxidoreductases from Vibrio harveyi, Klebsiella pneumoniae, and Azotobacter vinelandii (2008), FEMS Microbiol. Lett., 279, 116-123.
[Juarez 2008] Juarez, O.; Nilges, M.J.; Gillespie, P.; Cotton, J.; Barquera, B. Riboflavin is an active redox cofactor in the Na+-pumping NADH:quinone oxidoreductase (Na+-NQR) from Vibrio cholerae (2008), J. Biol. Chem., 283, 33162-33167.
[Juarez 2009b] Juarez, O.; Morgan, J.E.; Barquera, B. The electron transfer pathway of the Na+-pumping NADH:Quinone Oxidoreductase from Vibrio cholerae (2009), J. Biol. Chem., 284, 8963-8972.
[Tao 2008b] Tao, M.; Fritz, G.; Steuber, J. The Na+-translocating NADH:quinone oxidoreductase (Na+-NQR) from Vibrio cholerae enhances insertion of FeS in overproduced NqrF subunit (2008), J. Inorg. Biochem., 102, 1366-1372.
[Nunez 2009] Nunez, C.; Bogachev, A.V.; Guzman, G.; Tello, I.; Guzman, J.; Espin, G. The Na+-translocating NADH:ubiquinone oxidoreductase of Azotobacter vinelandii negatively regulates alginate synthesis (2009), Microbiology, 155, 249-256.
[Casutt 2010a] Casutt, M.S.; Wendelspiess, S.; Steuber, J.; Fritz, G. Crystallization of the Na+-translocating NADH:quinone oxidoreductase from Vibrio cholerae (2010), Acta Crystallogr. Sect. F, 66, 1677-1679.
[Bogachev 2005b] Bogachev, A.V.; Verkhovsky, M.I. Na+-translocating NADH:quinone oxidoreductase: progress achieved and prospects of investigations (2005), Biochemistry, 70, 143-149.
[Verkhovsky 2010] Verkhovsky, M.I.; Bogachev, A.V. Sodium-translocating NADH:quinone oxidoreductase as a redox-driven ion pump (2010), Biochim. Biophys. Acta, 1797, 738-746.
[Beattie 1994] Beattie, P.; Tan, K.; Bourne, R.M.; Leach, D.; Rich, P.R.; Ward, F.B. Cloning and sequencing of four structural genes for the Na+-translocating NADH-ubiquinone oxidoreductase of Vibrio alginolyticus (1994), FEBS Lett., 356, 333-338.
[Hayashi 1996] Hayashi, M.; Nakayama, Y.; Unemoto, T. Existence of Na+-translocating NADH-quinone reductase in Haemophilus influenzae (1996), FEBS Lett., 381, 174-176.
[Nakayama 1998] Nakayama, Y.; Hayashi, M.; Unemoto, T. Identification of six subunits constituting Na+-translocating NADH-quinone reductase from the marine Vibrio alginolyticus (1998), FEBS Lett., 422, 240-242.
[Nakayama 2000] Nakayama, Y.; Yasui, M.; Sugahara, K.; Hayashi, M.; Unemoto, T. Covalently bound flavin in the NqrB and NqrC subunits of Na+-translocating NADH-quinone reductase from Vibrio alginolyticus (2000), FEBS Lett., 474, 165-168.
[Hayashi 2001] Hayashi, M.; Nakayama, Y.; Yasui, M.; Maeda, M.; Furuishi, K.; Unemoto, T. FMN is covalently attached to a threonine residue in the NqrB and NqrC subunits of Na+-translocating NADH-quinone reductase from Vibrio alginolyticus (2001), FEBS Lett., 488, 5-8.
[Barquera 2001] Barquera, B.; Hase, C.C.; Gennis, R.B. Expression and mutagenesis of the NqrC subunit of the NQR respiratory Na+ pump from Vibrio cholerae with covalently attached FMN (2001), FEBS Lett., 492, 45-49.
[Lin 2007] Lin, P.C.; Turk, K.; Hase, C.C.; Fritz, G.; Steuber, J. Quinone reduction by the Na+-translocating NADH dehydrogenase promotes extracellular superoxide production in Vibrio cholerae (2007), J. Bacteriol., 189, 3902-3908.
[Bogachev 2009c] Bogachev, A.V.; Belevich, N.P.; Bertsova, Y.V.; Verkhovsky, M.I. Primary steps of the Na+-translocating NADH:ubiquinone oxidoreductase catalytic cycle resolved by the ultrafast freeze-quench approach (2009), J. Biol. Chem., 284, 5533-5538.
[Juarez 2010] Juarez, O.; Morgan, J.E.; Nilges, M.J.; Barquera, B. Energy transducing redox steps of the Na+-pumping NADH:quinone oxidoreductase from Vibrio cholerae (2010), Proc. Natl. Acad. Sci. USA, 107, 12505-12510.
[Fadeeva 2011] Fadeeva, M.S.; Bertsova, Y.V.; Euro, L.; Bogachev, A.V. Cys377 residue in NqrF subunit confers Ag+ sensitivity of Na+-translocating NADH:quinone oxidoreductase from Vibrio harveyi (2011), Biochemistry (Moscow), 76, 186-195.
[Casutt 2010b] Casutt, M.S.; Huber, T.; Brunisholz, R.; Tao, M.; Fritz, G.; Steuber, J. Localization and function of the membrane-bound riboflavin in the Na+-translocating NADH:quinone oxidoreductase (Na+-NQR) from Vibrio cholerae (2010), J. Biol. Chem., 285, 27088-27099.
[Juarez 2011] Juarez, O.; Shea, M.E.; Makhatadze, G.I.; Barquera, B. The role and specificity of the catalytic and regulatory cation-binding sites of the Na+-pumping NADH:quinone oxidoreductase from Vibrio cholerae (2011), J. Biol. Chem., 286, 26383-26390.
[Casutt 2011] Casutt, M.S.; Nedielkov, R.; Wendelspiess, S.; Vossler, S.; Gerken, U.; Murai, M.; Miyoshi, H.; Moeller, H.M.; Steuber, J. Localization of ubiquinone-8 in the Na+-pumping NADH:quinone oxidoreductase from Vibrio cholerae (2011), J. Biol. Chem., 286, 40075-40082.
[Juarez 2012] Juarez, O.; Neehaul, Y.; Turk, E.; Chahboun, N.; DeMicco, J.M.; Hellwig, P.; Barquera, B. The role of glycine residues 140 and 141 of subunit B in the functional ubiquinone binding site of the Na+-pumping NADH:quinone oxidoreductase from Vibrio cholerae (2012), J. Biol. Chem., 287, 25678-25685.
[Nedielkov 2013] Nedielkov, R.; Steffen, W.; Steuber, J.; Moller, H.M. NMR reveals double occupancy of quinone-type ligands in the catalytic quinone binding site of the Na+-translocating NADH:quinone oxidoreductase from Vibrio cholerae (2013), J. Biol. Chem., 288, 30597-30606.
[Shea 2013] Shea, M.E.; Juarez, O.; Cho, J.; Barquera, B. Aspartic acid 397 in subunit B of the Na+-pumping NADH: quinone oxidoreductase from Vibrio cholerae forms part of a sodium binding site, is involved in cation selectivity and affects cation binding site cooperativity (2013), J. Biol. Chem., 288, 31241-31249.
[Casutt 2012] Casutt, M.S.; Schlosser, A.; Buckel, W.; Steuber, J. The single NqrB and NqrC subunits in the Na(+)-translocating NADH: quinone oxidoreductase (Na(+)-NQR) from Vibrio cholerae each carry one covalently attached FMN (2012), Biochim. Biophys. Acta, 1817, 1817-1822.
[Borshchevskiy 2015] Borshchevskiy, V.; Round, E.; Bertsova, Y.; Polovinkin, V.; Gushchin, I.; Ishchenko, A.; Kovalev, K.; Mishin, A.; Kachalova, G.; Popov, A.; Bogachev, A.; Gordeliy, V. Structural and functional investigation of flavin binding center of the NqrC subunit of sodium-translocating NADH: Quinone oxidoreductase from Vibrio harveyi (2015), PLoS ONE, 10, e0118548.
[Vohl 2014] Vohl, G.; Nedielkov, R.; Claussen, B.; Casutt, M.; Vorburger, T.; Diederichs, K.; Muller, H.; Steuber, J.; Fritz, G. Crystallization and preliminary analysis of the NqrA and NqrC subunits of the Na+-translocating NADH ubiquinone oxidoreductase from Vibrio cholerae (2014), Acta Crystallogr. Sect. F, 70, 987-992 .
[Neehaul 2013] Neehaul, Y.; Juarez, O.; Barquera, B.; Hellwig, P. Infrared spectroscopic evidence of a redox-dependent conformational change involving ion binding residue NqrB-D397 in the Na+-pumping NADH quinone oxidoreductase from Vibrio cholerae (2013), Biochemistry, 52, 3085-3093 .
[Belevich 2016] Belevich, N.; Bertsova, Y.; Verkhovskaya, M.; Baykov, A.; Bogachev, A. Identification of the coupling step in Na+-translocating NADH quinone oxidoreductase from real-time kinetics of electron transfer (2016), Biochim. Biophys. Acta, 1857, 141-149 .
[Steuber 2015] Steuber, J.; Vohl, G.; Muras, V.; Toulouse, C.; Claussen, B.; Vorburger, T.; Fritz, G. The structure of Na+-translocating of NADH ubiquinone oxidoreductase of Vibrio cholerae Implications on coupling between electron transfer and Na+ transport (2015), Biol. Chem., 396, 1015-1030 .
[Toulouse 2017] Toulouse, C.; Claussen, B.; Muras, V.; Fritz, G.; Steuber, J. Strong pH dependence of coupling efficiency of the Na+ - translocating NADH quinone oxidoreductase (Na+-NQR) of Vibrio cholerae (2017), Biol. Chem., 398, 251-260 .
[Muras 2016] Muras, V.; Dogaru-Kinn, P.; Minato, Y.; Haese, C.C.; Steuber, J. The Na+-translocating NADH quinone oxidoreductase enhances oxidative stress in the cytoplasm of Vibrio cholerae (2016), J. Bacteriol., 198, 2307-2317 .
[Bertsova 2013] Bertsova, Y.V.; Fadeeva, M.S.; Kostyrko, V.A.; Serebryakova, M.V.; Baykov, A.A.; Bogachev, A.V. Alternative pyrimidine biosynthesis protein ApbE is a flavin transferase catalyzing covalent attachment of FMN to a threonine residue in bacterial flavoproteins (2013), J. Biol. Chem., 288, 14276-14286 .
[Strickland 2014] Strickland, M.; Juarez, O.; Neehaul, Y.; Cook, D.A.; Barquera, B.; Hellwig, P. The conformational changes induced by ubiquinone binding in the Na+-pumping NADH ubiquinone oxidoreductase (Na+-NQR) are kinetically controlled by conserved glycines 140 and 141 of the NqrB subunit (2014), J. Biol. Chem., 289, 23723-23733 .
[Ito 2017] Ito, T.; Murai, M.; Ninokura, S.; Kitazumi, Y.; Mezic, K.; Cress, B.; Koffas, M.; Morgan, J.; Barquera, B.; Miyoshi, H. Identification of the binding sites for ubiquinone and inhibitors in the Na+-pumping NADH-ubiquinone oxidoreductase from Vibrio cholerae by photoaffinity labeling (2017), J. Biol. Chem., 292, 7727-7742 .
[Minato 2014] Minato, Y.; Fassio, S.; Reddekopp, R.; Häse, C. Inhibition of the sodium-translocating NADH-ubiquinone oxidoreductase [Na+-NQR] decreases cholera toxin production in Vibrio cholerae O1 at the late exponential growth phase (2014), Microb. Pathog., 66, 36-39 .